Selection using the Rubisco-dependent Escherichia coli strain MM1-PRK
Directing the evolution of Rubisco and Rubisco activase: first impressions of a new tool for photosynthesis research. Oliver Mueller-Cajar, et al. Photosynth Res. 2008 Oct;98(1-3):667-675. PMC2758363, F1

Selection using the Rubisco-dependent Escherichia coli strain MM1-PRK. Blockage of the glycolytic and gluconeogenesis pathways by chromosomal deletion of the glyceraldehyde-3-phosphate dehydrogenase gene (ΔgapA) produces the E. coli strain MM1 whose growth is dependent on being supplied with a carbon source both upstream (e.g., hexoses, glycerol) and downstream (e.g., malate, casamino acids; derived from acid hydrolyzed casein) of the deletion (dashed line) (Morell et al. ; Mueller-Cajar et al. ). This blockage can be bridged by introducing a two step metabolic shunt (diagonal hatching) comprising phosphoribulokinase (PRK, which is toxic to E. coli growth (Hudson et al. )) and Rubisco. Using a two-plasmid expression system the expression of Synechococcus PCC7942 PRK from a pACYC184-based plasmid (pACBADPRK) is controlled by the L-arabinose inducible BAD promoter (Guzman et al. ) and Rubisco expression is regulated by the isopropyl-beta-D-thiogalactopyranoside (IPTG) inducible trc promoter in pTrcHisB. Contrary to that depicted, even when producing the PRK-Rubisco shunt the MM1 cells still require limiting amounts of casamino acids and elevated CO2 growth pressures for viability (Mueller-Cajar et al. ). 3-PGA, 3-phosphoglycerate; 2-PG, 2-phosphoglycolate; glc-6-P, glucose-6-phosphate; gald-3-P, glyceraldehyde-3-phosphate; gly-1,3-P2, glycerate-1,3-bisphosphate, 3-PGA, gly-1,3-P2, glycerate-1,3-bisphosphate; rib-5-P, D-ribulose-5-phosphate; ribulose-P2, D-ribulose-1,5-bisphosphate; e−, electrons; H+, protons; ETP, electron transport pathway; GM, glyoxylate metabolism; OP, oxidative phosphorylation; PPP, pentose phosphate pathway; TCA, tricarboxylic acid cycle
